Reaction: ATP + L-Glutamate + Ethylamine <-> ADP + Phosphate + N5-Ethyl-L-glutamine (SABIO-RK)

Methylovorus mays: glutamate---ethylamine ligase (EC 6.3.1.6), A9ZPH9. Source: Characterization of theanine-forming enzyme from Methylovorus mays no. 9 in respect to utilization of theanine production (PMID 17284842).
  ATP + L-Glutamate + Ethylamine => N5-Ethyl-L-glutamine + ADP + Phosphate; cofactor Mg2+; rate law Michaelis-Menten; 30 °C; Km(Ethylamine) 0.00057 M, concentration(L-Glutamate) 0.05 M, concentration(ATP) 0.0075 M, concentration(unknown compound) 1.167e-06 M s^-1, concentration(Mg2+) 0.03 M
  Ethylamine + L-Glutamate + ATP => ADP + Phosphate + N5-Ethyl-L-glutamine; cofactor Mg2+; rate law Michaelis-Menten; 30 °C; concentration(unknown compound) 1.167e-06 M s^-1, Km(L-Glutamate) 0.0013 M, concentration(L-Glutamate) 0 to 0.05 M, concentration(Mg2+) 0.03 M, concentration(Ethylamine) 0.15 M, concentration(ATP) 0.0075 M
  Ethylamine + ATP + L-Glutamate => N5-Ethyl-L-glutamine + Phosphate + ADP; cofactor Mg2+; rate law Michaelis-Menten; 30 °C; concentration(unknown compound) 1.167e-06 M s^-1, concentration(Ethylamine) 0.15 M, Km(ATP) 0.00063 M, concentration(Mg2+) 0.03 M, concentration(L-Glutamate) 0.05 M, concentration(ATP) 0 to 0.0075 M
  L-Glutamate + ATP + Ethylamine => N5-Ethyl-L-glutamine + Phosphate + ADP; cofactor Mg2+; rate law Substrate inhibition; 30 °C; concentration(Mg2+) 0.03 M, concentration(Ethylamine) 0.15 M, concentration(L-Glutamate) 0.05 M, concentration(unknown compound) 1.25e-06 M s^-1, Ki(L-Glutamate) 0.11 M, concentration(L-Glutamate) 0 to 0.25 M
  ATP + Ethylamine + L-Glutamate => Phosphate + ADP + N5-Ethyl-L-glutamine; cofactor Mg2+; rate law Substrate inhibition; 30 °C; concentration(ATP) 0 to 0.04 M, Ki(ATP) 0.02 M, concentration(unknown compound) 1.25e-06 M s^-1, concentration(Mg2+) 0.03 M, concentration(L-Glutamate) 0.05 M, concentration(Ethylamine) 0.15 M
  ATP + Ethylamine + L-Glutamate => N5-Ethyl-L-glutamine + Phosphate + ADP; cofactor Mg2+; rate law Product inhibition; 30 °C; concentration(Mg2+) 0.03 M, concentration(ATP) 0.0075 M, concentration(L-Glutamate) 0.05 M, Ki(N5-Ethyl-L-glutamine) 0.051 M, concentration(N5-Ethyl-L-glutamine) 0 to 0.35 M, concentration(Ethylamine) 0.15 M, concentration(unknown compound) 1.25e-06 M s^-1
Pseudomonas taetrolens: glutamate---ammonia ligase (EC 6.3.1.2).
  Ethylamine + L-Glutamate + ATP => ADP + Phosphate + N5-Ethyl-L-glutamine; rate law Biphasic; pH 11, 30 °C; concentration(unknown compound) 1.133e-06 katal l^-1, concentration(ATP) 0.0075 M, concentration(Ethylamine) 1 M, concentration(Mg2+) 0.03 M, Km(L-Glutamate) 0.00067 to 0.004 M, concentration(L-Glutamate) 0 to 0.05 M
  ATP + Ethylamine + L-Glutamate => N5-Ethyl-L-glutamine + Phosphate + ADP; pH 11, 30 °C; concentration(Ethylamine) 1 M, concentration(unknown compound) 1.133e-06 katal l^-1, Km(ATP) 0.0013 M, concentration(L-Glutamate) 0.05 M, concentration(Mg2+) 0.03 M, concentration(ATP) 0 to 0.0075 M
  ATP + Ethylamine + L-Glutamate => N5-Ethyl-L-glutamine + ADP + Phosphate; pH 11, 30 °C; Km(Ethylamine) 0.7 M, concentration(Mg2+) 0.03 M, concentration(Ethylamine) 0 to 1 M, concentration(L-Glutamate) 0.05 M, concentration(unknown compound) 1.133e-06 katal l^-1, concentration(ATP) 0.0075 M
  ATP + Ethylamine + L-Glutamate => N5-Ethyl-L-glutamine + Phosphate + ADP; rate law Biphasic; pH 8.5, 30 °C; concentration(unknown compound) 1.133e-06 katal l^-1, concentration(ATP) 0.0075 M, concentration(Mn2+) 0.003 M, Km(L-Glutamate) 0.00022 to 0.0011 M, concentration(L-Glutamate) 0 to 0.05 M, concentration(Ethylamine) 1 M
  L-Glutamate + ATP + Ethylamine => ADP + Phosphate + N5-Ethyl-L-glutamine; pH 8.5, 30 °C; concentration(Mn2+) 0.003 M, concentration(ATP) 0 to 0.0075 M, concentration(unknown compound) 1.133e-06 katal l^-1, concentration(L-Glutamate) 0.05 M, Km(ATP) 0.0015 M, concentration(Ethylamine) 1 M
  ATP + Ethylamine + L-Glutamate => Phosphate + ADP + N5-Ethyl-L-glutamine; pH 8.5, 30 °C; concentration(Ethylamine) 0 to 1 M, concentration(L-Glutamate) 0.05 M, Km(Ethylamine) 0.5 M, concentration(unknown compound) 1.133e-06 katal l^-1, concentration(ATP) 0.0075 M, concentration(Mn2+) 0.003 M